Organism: Homo sapiens

Complexes listed under this subunit:
- [this subunit] x2 [PDB; PDB:5pwd, PDB:5pwc]

Subunit: H0Y4R8